# phosphatidylinositol N-acetylglucosaminyltransferase subunit H
KEGG ortholog K03858
Symbol: PIGH, GPI15

Reactions catalysed
  UDP-N-acetyl-D-glucosamine + 1-Phosphatidyl-D-myo-inositol <=> UDP + G00143 (R05916)

Pathways
  Glycosylphosphatidylinositol (GPI)-anchor biosynthesis (map00563)
  Metabolic pathways (map01100)

Modules
  GPI-anchor biosynthesis, core oligosaccharide (M00065)

Diseases
  Inherited glycosylphosphatidylinositol deficiencies (H01489)

Functional classification
  Glycosyltransferase reactions [br08203.html] > N-Acetylglucosaminyltransferase reactions

Genes in model organisms
  Homo sapiens (human): PIGH
  Mus musculus (house mouse): Pigh
  Drosophila melanogaster (fruit fly): PIG-H
  Saccharomyces cerevisiae (budding yeast): GPI15
  Arabidopsis thaliana (thale cress): AT4G35530
  Rattus norvegicus (rat): Pigh
  Danio rerio (zebrafish): pigh
  Schizosaccharomyces pombe (fission yeast): gpi15
  Oryza sativa japonica (Japanese rice): 4337911, 9267411

References
  Watanabe R et al. PIG-A and PIG-H, which participate in glycosylphosphatidylinositol anchor biosynthesis, form a protein complex in the endoplasmic reticulum. J Biol Chem 271:26868-75 (1996) PMID:8900170
